The SQ catabolic pathways
Advances in microbial sulfoquinovose catabolism. Yiwei Chen, et al. Front Microbiol. 2026 Jan 27;17(NA). PMC12890257, F1

Summary of the SQ catabolic pathways. SL, Sulfolactate; DHPS, dihydroxypropanesulfonate; 3-SP, 3-sulfopropionate; 3-HPS, 3-hydroxypropanesulfonate; sulfo-ASMO, sulfoglycolytic sulfoquinovose monooxygenase pathway; sulfo-ASDO, sulfoglycolytic sulfoquinovose dioxygenase pathway; sulfo-EMP, sulfoglycolytic Embden–Meyerhof–Parnas pathway; sulfo-ED, sulfoglycolytic Entner–Doudoroff pathway; Sulfo-TAL, sulfoglycolytic sulfofructose transaldolase pathway; Sulfo-TK, sulfoglycolytic sulfofructose transketolase pathway
